Inositol 1,4,5-trisphosphate receptor type 1 (ITPR1, UniProt Q14643)

Organism: Homo sapiens
Copies in the complex: 4

Function:
Intracellular channel that mediates calcium release from the endoplasmic reticulum following stimulation by inositol 1,4,5- trisphosphate

Transport:
Calcium: Endoplasmic Reticulum => Cardiomyocyte, Cytosol; transporter in Endoplasmic Reticulum